# TRIO (trio Rho guanine nucleotide exchange factor)

Organism: Homo sapiens
Source: PhosphoSitePlus regulatory sites

Modified sites with a known effect (3):
- S1785 phosphorylation: TSPVRRLsSGKADGH | domain SH3-RhoG_link | function: intracellular localization | process: cytoskeletal reorganization | PMID 37528624
- S1786 phosphorylation: SPVRRLSsGKADGHV | domain SH3-RhoG_link | function: intracellular localization | process: cytoskeletal reorganization | PMID 37528624
- S2631 phosphorylation: GTLKKSTsWHTALRL | process: cytoskeletal reorganization | PMID 35290799

Protein type: Apoptosis; EC 2.7.11.1; GEF; GEF, misc.; KINASE; Kinase, protein; Protein kinase, CAMK; Protein kinase, Ser/Thr (non-receptor)
UniProt: O75962
